Organism: Lactobacillus acidophilus (strain ATCC 700396 / NCK56 / N2 / NCFM)

Sub-pathway: L-threonine from L-aspartate
Step 4 of 5: Homoserine kinase, gene thrB (LBA1211), UniProt Q5FJS7, EC 2.7.1.39
  L-homoserine + ATP = O-phospho-L-homoserine + ADP + H(+) [RHEA:13985]
  Location: Cytoplasm
  Evidence for the pathway: by sequence model

Pathway: L-threonine biosynthesis (amino-acid biosynthesis) in Lactobacillus acidophilus (strain ATCC 700396 / NCK56 / N2 / NCFM).
